Pathway: D-alanine biosynthesis
Organism: Staphylococcus aureus (strain N315)

Class: Amino-acid biosynthesis

Sub-pathway: D-alanine from L-alanine
Step 1 of 1: Alanine racemase 1, gene alr1 (SA1874), UniProt P63480, EC 5.1.1.1
  L-alanine = D-alanine [RHEA:20249]
  Cofactors: pyridoxal 5'-phosphate
  Function: Catalyzes the interconversion of L-alanine and D-alanine. May also act on other amino acids.
  Evidence for the pathway: by sequence model
Step 1 of 1: Alanine racemase 2, gene alr2 (SA1231), UniProt P63483, EC 5.1.1.1
  L-alanine = D-alanine [RHEA:20249]
  Cofactors: pyridoxal 5'-phosphate
  Evidence for the pathway: by sequence model
